SynGO synapse annotation of Eea1
Organism: Mus musculus
Type: Gene Ontology causal activity model
Rationale: The reasoning behind this experiment was to use human-EEA1 antibodies to block the activity of EEA1in the neural synapse and conduct electrophysiological experiments to study the effect on synaptic transmission. Fig 4A: An immunolabelling experiment was carried out to verify the intracellular location of the introduced antibodies via the recording pipette. Visualization of recorded neurons was achieved by including biocytin into the recording pipette together with EEA1 or control human IgG antibodies. Internalized biocytin and human antibodies were detected by incubation with Alexa 488-conjugated streptavidin (yellow, inset) and Alexa 555-conjugated goat anti-human IgG, respectively (blue). Human EEA1 autoantibodies were detected in both soma and dendrites of the biocytin-labelled recorded cells. This suggests that the antibodies introduced during the recordings entered the cells, diffused into the dendrites and were able to reach and bind EEA1 at the post-synaptic nerve terminals (Fig2) within the time course of recording synaptic responses. Fig4B-C: Inclusion of human anti-EEA1 antibodies in the recording solution showed a more than twofold increase in the size of AMPAR-mediated EPSC than the values obtained in the presence of normal human IgG (green points) or in the absence of antibodies. Fig4D: The action of EEA1 antibodies appeared to be specific for excitatory receptors since no significant effect was detected when inhibitory post-synaptic currents (IPSCs) mediated by GABAA receptors were recorded. The specificity of anti-EEA1 antibody effects was demonstrated by the inclusion of denatured anti-EEA1 antibodies that had lost the EEA1 binding affinity. Inclusion of the denatured anti-EEA1 antibodies into the recording pipette in the same concentration as non-denatured antibodies (0.01 mg/ml) showed similar EPSC amplitude profiles as normal human IgG antibody. Fig4E: The PPF measure for AMPAR-mediated responses remained constant during the entire experiment. Fig5: To validate the proposed effects of EEA1 in excitatory neurotransmission, dominant-negative EEA1 deletion mutant was included in the recording pipette. Similar increase in the AMPAR-mediated EPSC was observed as compared to recordings with an absence in the polypeptide. The SynGO term was chosen on the basis of the available evidence the paper demonstrates.. Experimental description: Hippocampal neurons were prepared from P0 C57 mice.

Annotated activities:
1. activity of Eea1 [PMID 17113235]
   part of: chemical synaptic transmission, postsynaptic (occurs in glutamatergic synapse (part of hippocampal formation)) [PMID 17113235]
2. activity of Eea1 [PMID 17113235]
   part of: chemical synaptic transmission, postsynaptic (occurs in Schaffer collateral - CA1 synapse) [PMID 17113235]

Gene products: Eea1